Type: protein
Organism: Homo sapiens

Curated causal relations that act on it:
Ub:E2 (complex: E2 conjugating enzyme, Ubiquitin) up-regulates the activity of [this protein] by ubiquitination.
  Evidence (PMID 34199813; Homo sapiens): The ubiquitination process is mediated sequentially by three classes of enzymes consisting of a Ub-activating enzyme E1, a Ub-conjugating enzyme E2, and a Ub ligase E3. Ub is first activated by E1 in an adenosine 5′-triphosphate (ATP)-dependent manner t

Regulated entity: RNF222
Identifier: A6NCQ9
Protein name: RING finger protein 222